iECSE_1348: penicillin breakdown
Organism: Escherichia coli SE11
3 reactions and 5 genes.

reaction | equation | compartment | EC | gene rule | PMID
6APAt1: 6 aminopenicillanic acid transport via outer membrane porin | 6 Aminopenicillanic acid [extracellular space] <-> 6 Aminopenicillanic acid [periplasm] | several | - | ECSE_0261 or ECSE_0988 or ECSE_1460 or ECSE_2483 | -
PENAM: Penicillin Amidase | H2O + Penicillin G <-> 6 Aminopenicillanic acid + Phenylacetic acid | periplasm | 3.5.1.11 | ECSE_4616 | -
PENGt1: Penicillin transport via outer membrane porin | Penicillin G [extracellular space] <-> Penicillin G [periplasm] | several | - | ECSE_0261 or ECSE_0988 or ECSE_1460 or ECSE_2483 | -